DDX39A (DEAD (Asp-Glu-Ala-Asp) box polypeptide 39A)
Signalling relations curated in SPIKE. Organism: Homo sapiens.

- Interacts with: DDX39B (Y2H) [PMID 14667819, 17145710]